Relations of Homo sapiens SERPINB7 in Comparative Toxicogenomics Database, through Pathway Commons
This database curates links between chemicals and genes. Its gene-to-gene pairs are inferred by rule, often only because both genes are linked to the same chemical, so the cited papers may not show a direct effect.

SERPINB7 has its expression controlled by TGFB1 [PMID 30165855].
SERPINB7 is affected by 17beta-estradiol [PMID 30165855]; 2-palmitoylglycerol [PMID 37199045]; CGP 52608 [PMID 28238834]; Dasatinib [PMID 20579391]; N(alpha)-methyl-L-tryptophan [PMID 31054353]; S-(1,2-dichlorovinyl)-L-cysteine [PMID 35811015]; aflatoxin B1 [PMID 27153756]; aristolochic acid A [PMID 33212167]; benzo[a]pyrene [PMID 27901495, 32234424]; benzo[a]pyrene diol epoxide I [PMID 20382639]; bis(2-chloroethyl) sulfide [PMID 25102026]; bisphenol A [PMID 25181051, 29275510, 33376534]; cisplatin [PMID 27392435]; dimethylarsinous acid [PMID 23876855]; doxorubicin [PMID 29803840]; formaldehyde [PMID 23649840, 28937961]; fulvestrant [PMID 31601247]; lipopolysaccharide [PMID 35811015]; methylisothiazolinone [PMID 31629900]; nickel sulfate [PMID 22714537]; potassium chromate [PMID 22714537]; silicon dioxide [PMID 25895662]; sodium arsenite [PMID 34032870]; temozolomide [PMID 31758290]; zoledronic acid [PMID 24714768].
SERPINB7 is in a complex with RORA.